Organism: Homo sapiens
Category: Metabolic

## Description
Metabolites of Samidorphan are predicted with biotransformer.

## Proteins
Cytochrome P450 3A4 (CYP3A4, P08684)

## Compounds and other labels in the diagram
Liver

## References
PMID 35536252, PMID 11181494, PMID 3460094, PMID 3267210

Pathway: Samidorphan Predicted Metabolism Pathway (SMP0174616, PW176291)